Flame Retardants
Pusa sibirica, Comparative Toxicogenomics Database, MeSH D005411

Flame Retardants results in decreased activity of protein:
- NR1I3 (PMID 19746742)

Flame Retardants results in increased activity of protein:
- NR1I3 (PMID 19746742)
